# Akeboside Stf
KEGG compound C17546

[Properties]
  Formula: C47H76O17
  Exact mass: 912.5083
  Mol weight: 913.09

[Cross-references]
  PubChem: 96023891
